Pathway figure: Signaling pathway responding to oligodeoxynucleotides of class C
Paper: Lymphocytes eject interferogenic mitochondrial DNA webs in response to CpG and non-CpG oligodeoxynucleotides of class C. Björn Ingelsson, et al. Proc Natl Acad Sci U S A. 2018 Jan 16;115(3):E478-E487. PMC5776968, F5
Possible Homo sapiens genes, matched automatically to the figure's text: MAVS, BCR, AIM2, BTK, CASP1, IL1B, SYK, TBK1, IRF3, IRF7, TLR9, CGAS, MYD88, TNF, LYN

Caption: Summary of pathway analysis. I. Unique signaling pathway responding to CpG-C/GpC-C ODNs. B cells responded to unmethylated CpG-C and GpC-C oligodeoxynucleotides, but not to CpG-A and CpG-B, by releasing mtDNA webs. The release/signal transduction was inhibited by hypothermia and ZnCl2 (). Cyclosporin A act as an inhibitor of mitochondria pore opening and prevents the release of mtDNA fragments. However, the release of mtDNA webs was not inhibited by cyclosporin A (). Endocytosis of CpG-C or GpC-C is apparently not required for B-cell mtDNA web development as two different inhibitors of endocytosis, cytochalasin D and dansylcadaverine, were unable to prevent mtDNA ejection (). II. Evidence for B-cell receptor (BCR) independent pathway. BCR signaling is activated by ligation with anti-IgM F(ab′)2. However, treatment of B cells with anti-IgM F(ab′)2 did not induce mtDNA release (). Inhibition of BCR downstream signaling molecules, using the inhibitors PP2, Syk inihibitor II, and wortmannin did not hamper mtDNA web release. The targets of these inhibitors, kinases Lyn, Syk, and PI3K, are crucial for BCR signaling acting as transmitters of the activation signal into cytoplasmic signaling pathways (). III. Evidence for TLR9-independent pathway. The most convincing evidence for a TLR9-independent mechanism of mtDNA web release is (i) lack of CpG-motif requirement (i.e., also non-CpG-C can stimulate web release) and (ii) insensitivity to endosomal inhibitor chloroquine and the fact that cells with low levels of TLR9 can also produce mtDNA webs (). See and connected text for more comprehensive explanation of TLR9 redundancy in web release. IV. Evidence for STING-independent pathway. Stimulation of STING (followed by translocation to perinuclear vesicles) induces type I IFN release. We found no (or weak) type I IFN release from B cells treated with GpC-C, although GpC-C generated mtDNA web release (). Moreover, STING agonist 2′3′-cGAMP did not induce mtDNA web release. Also, quinacrine, a nonspecific inhibitor of STING signaling, did not prevent CpG-C–induced mtDNA web release. We also showed that CLL B cells, despite expressing low levels of STING, could release mtDNA webs (). V. Evidence for AIM2-inflammasome–independent pathway. Inhibition of key enzymes, AIM2 and caspase-1, in inflammasome signaling did not affect mtDNA web release. In addition, IL-1β secretion, normally high upon AIM2 stimulation, was absent or very low in three different donor B-cell samples (). VI. Evidence for ROS-independent mechanism. ROS has a fundamental role in NET release. Inhibitors of ROS formation (i.e., DPI and apocynin) and ROS scavengers (i.e., SOD, catalase, NAC, MitoQ, and ferrostatin-1) did, however, not affect mtDNA web release (). Neither did treatment with inhibitors of mitochondrial electron transport chain and Fenton chemistry (i.e., rotenone and deferoxamine mesylate). See and related text for more extensive analysis of ROS.
